MNXR201846: reaction in the MetaNetX namespace

Reaction: S-adenosyl-L-homocysteine + apigenin 4',7-dimethyl ether = acacetin + S-adenosyl-L-methionine
Mass and charge balanced.
Compounds:
- S-adenosyl-L-homocysteine (MNXM1102167; chebi:57856), C14H20N6O5S, charge 0, SMILES NC1=NC=NC2=C1N=CN2[C@@H]1O[C@H](CSCC[C@H]([NH3+])C(=O)[O-])[C@@H](O)[C@H]1O
- apigenin 4',7-dimethyl ether (MNXM42330; chebi:2769), C17H14O5, charge 0, SMILES COC1=CC=C(C2=CC(=O)C3=C(C=C(OC)C=C3O)O2)C=C1
- acacetin (MNXM114600; chebi:57284), C16H11O5, charge -1, SMILES COC1=CC=C(C2=CC(=O)C3=C(C=C([O-])C=C3O)O2)C=C1
- S-adenosyl-L-methionine (MNXM1363767; chebi:59789), C15H23N6O5S, charge 1, SMILES C[S+](CC[C@H]([NH3+])C(=O)[O-])C[C@H]1O[C@@H](N2C=NC3=C2N=CN=C3N)[C@H](O)[C@@H]1O

The same reaction in each source database:
- Rhea 73107: acacetin + S-adenosyl-L-methionine = apigenin 4',7-dimethyl ether + S-adenosyl-L-homocysteine
